A biochemical reaction

Equation
Peptide beta-D-galactosyl-(1->3)-N-acetyl-alpha-D-galactosaminyl-L-serine + H2O <=> beta-D-Galactosyl-(1->3)-N-acetyl-D-galactosamine + [Protein]-L-serine

Compounds
* H2O (C00001, H2O)
* [Protein]-L-serine (C02189, C4H6N2O3R2)
* Peptide beta-D-galactosyl-(1->3)-N-acetyl-alpha-D-galactosaminyl-L-serine (C04776, C18H29N3O13R2)
* beta-D-Galactosyl-(1->3)-N-acetyl-D-galactosamine (C07278, C14H25NO11)

Substrate-product pairs
* [Protein]-L-serine / Peptide beta-D-galactosyl-(1->3)-N-acetyl-alpha-D-galactosaminyl-L-serine (RC00059)
* Peptide beta-D-galactosyl-(1->3)-N-acetyl-alpha-D-galactosaminyl-L-serine / beta-D-Galactosyl-(1->3)-N-acetyl-D-galactosamine (RC00451)

The reaction described above: peptide-D-galactosyl-N-acetyl-alpha-D-galactosaminyl-L-serine D-galactosyl-N-acetyl-galactosaminohydrolase
KEGG reaction R04527

Enzymes
* endo-alpha-N-acetylgalactosaminidase (EC 3.2.1.97)

Comment
* Same as: R06140

Cross-references
* RHEA: 30986
